microorganism fermentation extract
Homo sapiens, Comparative Toxicogenomics Database, MeSH C508178

Interactions in context:
- microorganism fermentation extract inhibits the reaction [Hydrogen Peroxide results in increased expression of CXCL8 protein] (PMID 12207893)
- microorganism fermentation extract inhibits the reaction [TNF protein results in increased expression of CXCL8 protein] (PMID 12207893)
